Molybdopterin biosynthesis in Sus scrofa (Pig)

Class: Cofactor biosynthesis

Member: Adenylyltransferase and sulfurtransferase MOCS3, gene MOCS3, UniProt A5GFZ6, EC 2.7.7.80, 2.8.1.11
  [molybdopterin-synthase sulfur-carrier protein]-C-terminal Gly-Gly + ATP + H(+) = [molybdopterin-synthase sulfur-carrier protein]-C-terminal Gly-Gly-AMP + diphosphate [RHEA:43616]
  [molybdopterin-synthase sulfur-carrier protein]-C-terminal Gly-Gly-AMP + S-sulfanyl-L-cysteinyl-[cysteine desulfurase] + AH2 = [molybdopterin-synthase sulfur-carrier protein]-C-terminal-Gly-aminoethanethioate + L-cysteinyl-[cysteine desulfurase] + A + AMP + 2 H(+) [RHEA:48612]
  Cofactors: Zn(2+)
  Location: Cytoplasm, cytosol
  Function: Plays a central role in 2-thiolation of mcm(5)S(2)U at tRNA wobble positions of cytosolic tRNA(Lys), tRNA(Glu) and tRNA(Gln). Also essential during biosynthesis of the molybdenum cofactor. Acts by mediating the C-terminal thiocarboxylation of sulfur carriers URM1 and MOCS2A. Its N-terminus first activates URM1 and MOCS2A as acyl-adenylates (-COAMP), then the persulfide sulfur on the catalytic cysteine is transferred to URM1 and MOCS2A to form thiocarboxylation (-COSH) of their C-terminus. The reaction probably involves hydrogen sulfide that is generated from the persulfide intermediate and that acts as a nucleophile towards URM1 and MOCS2A. Subsequently, a transient disulfide bond is formed. Does not use thiosulfate as sulfur donor; NFS1 acting as a sulfur donor for thiocarboxylation reactions.
  Evidence for the pathway: by sequence model
